A KEGG ortholog group

## Pathways
- RNA polymerase (map03020)

## Functional classification
- KEGG Orthology (KO) > Brite Hierarchies > Protein families: genetic information processing > Transcription machinery
- Transcription machinery > Eukaryotic type > RNA polymerase I system > RNA polymerase I > Pol I specific subunits
- RNA polymerases [br01611.html] > RNA polymerases in prokaryotes and eukaryotes

The ortholog described above: DNA-directed RNA polymerase I subunit RPA14
KEGG ortholog K03001
Symbol: RPA14

## Genes in model organisms
- Saccharomyces cerevisiae (budding yeast): RPA14

## References
- Werner M et al. Structure-function analysis of RNA polymerases I and III. Curr Opin Struct Biol 19:740-5 (2009) doi:10.1016/j.sbi.2009.10.005
- Meka H et al. Structural and functional homology between the RNAP(I) subunits A14/A43 and the archaeal RNAP subunits E/F. Nucleic Acids Res 31:4391-400 (2003) doi:10.1093/nar/gkg652
